CFAP221 (Homo sapiens): relations recorded in Comparative Toxicogenomics Database

CFAP221 is affected by Aflatoxin B2 alpha [PMID 30157460]; Arsenic [PMID 25304211]; aristolochic acid A [PMID 33212167]; benzo[a]pyrene [PMID 27901495, 30157460]; benzo[e]pyrene [PMID 30157460]; bis(2-ethylhexyl) phthalate [PMID 31163220]; butane-2,3-dione [PMID 30710127]; cyclosporin A [PMID 27989131]; iron dichloride [PMID 35984750]; methapyrilene [PMID 30157460]; pentane-2,3-dione [PMID 30710127].